peroxidase
EC 1.11.1.7
Class: Oxidoreductases > Acting on a peroxide as acceptor > Peroxidases
Systematic name: phenolic donor:hydrogen-peroxide oxidoreductase
Also called: lactoperoxidase; guaiacol peroxidase; plant peroxidase; Japanese radish peroxidase; horseradish peroxidase (HRP); soybean peroxidase (SBP); extensin peroxidase; heme peroxidase; oxyperoxidase; protoheme peroxidase; pyrocatechol peroxidase; scopoletin peroxidase; Coprinus cinereus peroxidase; Arthromyces ramosus peroxidase

Reaction
  2 phenolic donor + H2O2 = 2 phenoxyl radical of the donor + 2 H2O

Reactions in KEGG
  Methanol + Hydrogen peroxide <=> Formaldehyde + 2 H2O (R00602)
  Coniferyl alcohol <=> Guaiacyl lignin (R02596)
  Sinapyl alcohol <=> Syringyl lignin (R03919)
  4-Coumaryl alcohol <=> p-Hydroxyphenyl lignin (R04007)
  5-Hydroxyconiferyl alcohol <=> 5-Hydroxy-guaiacyl lignin (R07443)
  Reduced acceptor + Hydrogen peroxide <=> Acceptor + 2 H2O (R03532)

Substrates
  phenolic donor; H2O2

Products
  phenoxyl radical of the donor; H2O

Pathways
  Phenylpropanoid biosynthesis (map00940)
  Metabolic pathways (map01100)
  Biosynthesis of secondary metabolites (map01110)

Comment
  Heme proteins with histidine as proximal ligand. The iron in the resting enzyme is Fe(III). They also peroxidize non-phenolic substrates such as 3,3',5,5'-tetramethylbenzidine (TMB) and 2,2'-azinobis(3-ethylbenzthiazoline-6-sulfonic acid) (ABTS). Certain peroxidases (e.g. lactoperoxidase, SBP) oxidize bromide, iodide and thiocyanate.

Orthologs
  peroxidase (PXDN, VPO1, K19511): human PXDNL, PXDN
  cytochrome P450 family 119 (CYP119, K21201)
  peroxidase (K00430): Arabidopsis AT1G05240, AT1G05250, RCI3, PER4, AT1G14550, AT1G24110, AT1G30870, AT1G34510, AT1G44970, AT1G49570, AT1G68850, AT1G71695, AT1G77100, AT2G18140, AT2G18150, AT2G18980, AT2G22420, AT2G24800, AT2G34060, AT2G35380, AT2G37130, AT2G38380, AT2G38390, AT2G39040, AT2G41480, AT2G43480, AT3G01190, AT3G03670, AT3G17070, AT3G21770, AT3G28200, AT3G32980, PRXCA, PRXCB, AT3G49960, AT3G50990, Prx37, AT4G08780, AT4G11290, AT4G16270, AT4G17690, PRXR1, AT4G25980, AT4G26010, AT4G30170, AT4G31760, AT4G33420, AT4G33870, AT4G36430, AT4G37520, AT4G37530, PRX52, PA2, AT5G06730, AT5G14130, AT5G15180, AT5G17820, AT5G19880, AT5G19890, RHS18, AT5G24070, AT5G39580, AT5G40150, PER64, AT5G47000, AT5G51890, AT5G58390, AT5G58400, AT5G64100, AT5G64110, AT5G64120, AT5G66390, RHS19
  lactoperoxidase (LPO, K12550): human LPO
  eosinophil peroxidase (EPX, EPO, K10788): human EPX
  peroxiredoxin 6 (PRDX6, K11188): human PRDX6; Arabidopsis PER1

History
  EC 1.11.1.7 created 1961, modified 2011

References
  KENTEN RH and MANN PJ. A simple method for the preparation of horseradish peroxidase. Biochem J 57:347-8 (1954) PMID:13172193
  MORRISON M et al. The isolation and purification of lactoperoxidase by ion exchange chromatography. J Biol Chem 228:767-76 (1957) PMID:13475358
  Paul KG. Peroxidases. In: Boyer PD, Lardy H, Myrback K (eds). The Enzymes. 2nd ed. Vol. 8. New York: Academic Press; 1963. p. 227-274.
  TAGAWA K et al. Peroxidases from wheat germ. Nature 183:111 (1959) PMID:13622706
  Theorell H. The preparation and some properties of crystalline horse-radish peroxidase. Ark Kemi Mineral Geol 16A No. 2:1-11 (1943)
  Farhangrazi ZS et al. Oxidation-reduction properties of compounds I and II of Arthromyces ramosus peroxidase. Biochemistry 33:5647-52 (1994) PMID:8180190
  Aitken MD and Heck PE. Turnover capacity of coprinus cinereus peroxidase for phenol and monosubstituted  phenols Biotechnol Prog 14:487-92 (1998) PMID:9622531
  Dunford HB. In: Heme peroxidases. New York: Wiley-VCH; 1999. p. 33-218.
  Torres E and Ayala M. In: Biocatalysis based on heme peroxidases. Berlin: Springer; 2010. p. 7-110.
